MATN2 (matrilin 2)
Signalling relations curated in SPIKE. Organism: Homo sapiens.

Upstream: ATM regulates (effect not stated) MATN2 by phosphorylation [Matsuoka 2007, PMID 17525332]
Interacts with: FN1 (IP) [PMID 16713569]; COL4A5 (IP) [PMID 16713569]; MATN4 (IP) [PMID 16713569]; COL4A3 (IP) [PMID 16713569]; COL1A1 (IP) [PMID 16713569]; ATXN1 (IP) [PMID 16713569]; COL4A1 (IP) [PMID 16713569]; FBN2 (IP) [PMID 16713569]; COL4A4 (IP) [PMID 16713569]; COL4A2 (IP) [PMID 16713569]; COL4A6 (IP) [PMID 16713569]; MATN1 (IP) [PMID 16713569]